A drug group

Class
  Respiratory system agent
  DG01616  Xanthine derivative
  DG01609  Xanthine-type bronchodilator
  Metabolizing enzyme substrate
  DG01892  CYP1A2 substrate

Name of this drug group: Theophylline
KEGG drug group DG01061

Members
  D00371  Theophylline (JP18)  <JP/US>
  D01712  Theophylline sodium acetate (JAN)
  D06103  Theophylline (USP)
  D06104  Theophylline sodium glycinate (USP)

Comment
  ATC code: R03DA04
